Organism: Homo sapiens

Receptors in cell-cell communication lists:
- COMT (Catechol O-methyltransferase): listed by NeuronChatDB; Neurotransmitter

Ligand: DA (made or released through degradation)